MNXR197801: GDP-glucose glucohydrolase

Reaction: GDP + D-glucose + H(+) = GDP-alpha-D-glucose + H2O
Mass and charge balanced.
Compounds:
- GDP (MNXM1103285; chebi:58189), C10H12N5O11P2, charge -3, SMILES NC1=NC2=C(N=CN2[C@@H]2O[C@H](COP(=O)([O-])OP(=O)([O-])[O-])[C@@H](O)[C@H]2O)C(=O)N1
- D-glucose (MNXM1364061; chebi:4167), C6H12O6, charge 0, SMILES OC[C@H]1OC(O)[C@H](O)[C@@H](O)[C@@H]1O
- H(+) (MNXM1; mnx:PROTON), H, charge 1, SMILES [H+]
- GDP-alpha-D-glucose (MNXM731345; chebi:62230), C16H23N5O16P2, charge -2, SMILES NC1=NC2=C(N=CN2[C@@H]2O[C@H](COP(=O)([O-])OP(=O)([O-])O[C@H]3O[C@H](CO)[C@@H](O)[C@H](O)[C@H]3O)[C@@H](O)[C@H]2O)C(=O)N1
- H2O (WATER; mnx:WATER), H2O, charge 0, SMILES [H]O[H]
EC numbers: 3.2.1.42 (GDP-glucosidase)

The same reaction in each source database:
- KEGG R00337 (GDP-glucose glucohydrolase): GDP-glucose + H2O <=> GDP + D-Glucose
- MetaCyc GDP-GLUCOSIDASE-RXN: GDP-alpha-D-glucose + H2O => GDP + D-glucopyranose + H+
- Rhea 15049: GDP-alpha-D-glucose + H2O = D-glucose + GDP + H(+)
- ModelSEED rxn00243 (GDP-glucose glucohydrolase; GDPglucose glucohydrolase; R00337): H2O + GDP-glucose = D-Glucose + GDP
